Reaction: (S)-eriodictyol + NADP(+) + H2O = H(+) + O2 + naringenin + NADPH
Mass and charge balanced.
Compounds:
- (S)-eriodictyol (MNXM1326; chebi:28412), C15H12O6, charge 0, SMILES O=C1C[C@@H](C2=CC(O)=C(O)C=C2)OC2=C1C(O)=CC(O)=C2
- NADP(+) (MNXM5; chebi:58349), C21H25N7O17P3, charge -3, SMILES NC(=O)C1=CC=C[N+]([C@@H]2O[C@H](COP(=O)([O-])OP(=O)([O-])OC[C@H]3O[C@@H](N4C=NC5=C4N=CN=C5N)[C@H](OP(=O)([O-])[O-])[C@@H]3O)[C@@H](O)[C@H]2O)=C1
- H2O (WATER; mnx:WATER), H2O, charge 0, SMILES [H]O[H]
- H(+) (MNXM1; mnx:PROTON), H, charge 1, SMILES [H+]
- O2 (MNXM735438; chebi:15379), O2, charge 0, SMILES O=O
- naringenin (MNXM738153; chebi:50202), C15H12O5, charge 0, SMILES O=C1CC(C2=CC=C(O)C=C2)OC2=CC(O)=CC(O)=C12
- NADPH (MNXM738702; chebi:57783), C21H26N7O17P3, charge -4, SMILES NC(=O)C1=CN([C@@H]2O[C@H](COP(=O)([O-])OP(=O)([O-])OC[C@H]3O[C@@H](N4C=NC5=C4N=CN=C5N)[C@H](OP(=O)([O-])[O-])[C@@H]3O)[C@@H](O)[C@H]2O)C=CC1

The same reaction in each source database:
- ModelSEED: NADPH + O2 + H+ + Naringenin = H2O + NADP + Eriodictyol

Names: RXN-7652.c
EC numbers: 1.14.13.21 (Transferred entry: 1.14.14.82)
Source identifiers: ModelSEED rxn24348
MetaNetX MNXR176974
